A biochemical reaction

Equation
[tRNA(Ile2)]-cytidine34 + L-Lysine + ATP <=> [tRNA(Ile2)]-lysidine34 + AMP + Diphosphate + H2O

Compounds
- H2O (C00001, H2O)
- ATP (C00002, C10H16N5O13P3)
- Diphosphate (C00013, H4P2O7)
- AMP (C00020, C10H14N5O7P)
- L-Lysine (C00047, C6H14N2O2)
- [tRNA(Ile2)]-cytidine34 (C19722, C9H14N3O8P(C5H8O6PR)n(C5H8O6PR)n)
- [tRNA(Ile2)]-lysidine34 (C19723, C15H26N5O9P(C5H8O6PR)n(C5H8O6PR)n)

Substrate-product pairs
- [tRNA(Ile2)]-cytidine34 / [tRNA(Ile2)]-lysidine34 (RC02633)
- L-Lysine / [tRNA(Ile2)]-lysidine34 (RC02634)

The reaction described above: L-lysine:[tRNA(Ile2)]-cytidine34 ligase (AMP-forming)
KEGG reaction R09597

Enzymes
- tRNAIle-lysidine synthase (EC 6.3.4.19)

Orthologs
- tRNA(Ile)-lysidine synthase (tilS, mesJ, K04075): E. coli tilS

Cross-references
- RHEA: 43747
